# Thenylchlor
KEGG compound C10959
Also called: NSK-850

Properties:
* Formula: C16H18ClNO2S
* Exact mass: 323.0747
* Mol weight: 323.8376

Classification:
* Pesticides > Pesticides > Herbicides > Anilide herbicides

Cross-references:
* CAS: 96491-05-3
* PubChem: 13142
* ChEBI: 9520
* NIKKAJI: J405.449K
